Subunit: NTS
Organism: Homo sapiens

Complexes listed under this subunit:
NTS [Guide2Pharma; PMID 10930533, 11723247]